Regulated entity: AJUBA
Type: protein
Organism: Homo sapiens
Identifier: Q96IF1
Protein name: LIM domain-containing protein ajuba

Curated causal relations that act on it:
1. PAK1 (Serine/threonine-protein kinase PAK 1) up-regulates the activity of AJUBA by phosphorylation.
  Evidence (PMID 22105346; Homo sapiens): The Rac effector PAK1 was also transiently activated upon cell-cell adhesion and directly phosphorylated Ajuba (Thr172).